Candidate Homo sapiens genes, from OCR of the figure and alias matching: TSC2, TSC1, PTEN, RHEB, PDK1

Caption: The mTORC1 and mTORC2 signaling branches. mTOR is the catalytic subunit of two complexes called mTORC1 and mTORC2. mTORC1 is sensitive to growth factors, hypoxia, low energy, and amino acids. The TSC1–TSC2 complex coordinates the growth factor, oxygen, and energy inputs to mTORC1 by negatively regulating the Rheb GTPase, which directly activates mTORC1. The Rag-GTP-binding proteins regulate the amino-acid input to mTORC1 by an independent mechanism. mTORC1 controls protein synthesis through 4E-BP1 and S6K1 and regulates mitochondrial biogenesis and lipid synthesis while inhibiting autophagy by less defined mechanisms. Less is known about mTORC2 signaling. Receptor tyrosine kinase (RTK) signaling activates mTORC2 through the PI3K/PTEN pathway, but the mechanism has not been elucidated. When active, mTORC2 phosphorylates the AGC kinases AKT, SGK, and PKC, which have multiple functions in controlling cell survival, metabolic regulation, and cytoskeletal organization. AGC kinases are co-regulated by mTORC2 and PDK1, and the coordinate phosphorylation by both is required for maximal kinase activity (PDK1-dependent S6K phosphorylation is not shown). Negative feedback loops and crosstalk between both branches of the mTOR network have important implications in mTOR-targeted therapy. S6K1 mediates well-known negative feedback loops (red) that attenuate PI3K-AKT signaling in response to mTORC1 activation, the best known being direct phosphorylation and inactivation of insulin receptor substrate-1 (IRS-1). An emerging function for direct negative and positive regulation of mTORC2 by S6K1 and TSC1/2, respectively, may contribute to negative feedback regulation to ensure AKT signaling is low when mTORC1 is active.
Paper: Targeting mTOR: prospects for mTOR complex 2 inhibitors in cancer therapy. CA Sparks, et al. Oncogene. ;29(26):3733-3744. PMC3031870, F1
Pathway figure: MTORC1 and mTORC2 signaling branches
